Complex: Dlg4-Grin2a complex
Organism: Rattus norvegicus
Source: CORUM 5.0

Subunits:
- Dlg4
- Grin2a